SMAD3
Type: protein
Organism: Homo sapiens
Identifier: P84022
Protein name: SMAD family member 3

Curated causal relations that act on it:
1. AXIN1 (Axin-1) up-regulates SMAD3 (indirect).
  Evidence (PMID 16601693; Homo sapiens): Axin promotes smad3 phosphorylation;phosphorylated smad3 dissociates from the axin complex and then combines with smad4 to activate transcription in the nucleus.
2. TGFb (protein family: TGFB1, TGFB3, TGFB2) up-regulates SMAD3 (indirect); target in SMAD3/SMAD4.
  Evidence (PMID 12524424; Homo sapiens): Because tgf-beta inhibits adipogenesis by signaling through smad3, we examined physical and functional interactions of smad3 and smad4 with c/ebpbeta, c/ebpdelta, and ppargamma2.
3. CBP/p300 (complex: EP300, CREBBP) up-regulates the activity of SMAD3 by acetylation at Lys19 (VKRLLGWkKGEQNGQ).
  Evidence (PMID 17074756; Homo sapiens, HeLa cell, HEK-293T cell, HaCaT cell): We demonstrate that both smad2 and smad3 are acetylated by the coactivators p300 and cbp in a tgfb-dependent manner. the p300-dependent acetylation of smad3 was attenuated when lys19 was mutated, whereas mutation of lys20 had no effect, suggesting that lys19 is acetylated also in smad3.
  Evidence (PMID 9865691; Homo sapiens): The closely related CBP and p300 proteins are also important coactivators for Smad activity. CBP and p300 act as coactivators of several transcription factors by bringing the sequence-specific activators within proximity of the general transcription machinery and by modifying the chromatin structure through histone acetylation.In response to TGF-b, Smad3 associates with CBP/p300 and TGF-b-induced C-terminal phosphorylation of Smad3 promotes this association. This association with CBP/p300 is likely to be essential for transcriptional activity of Smad3.
4. EP300 (Histone acetyltransferase p300) stabilizes SMAD3 by acetylation at Lys378 (TIRMSFVkGWGAEYR).
  Evidence (PMID 16862174; Homo sapiens): Smad proteins are crucial for the intracellular signaling of transforming growth factor-beta (TGF-beta). Upon their receptor-induced activation, Smad proteins are phosphorylated and translocated to the nucleus to activate the transcription of a select set of target genes. Here, we show that the co-activator p300/CBP bound and acetylated Smad3 as well as Smad2 in vivo, and that the acetylation was stimulated by TGF-beta.A major acetylation site of Smad3 by p300/CBP is Lys-378 in the MH2 domain (Smad3C) known to be critical for the regulation of transcriptional activity.
5. CSMD1 (CUB and sushi domain-containing protein 1) up-regulates the activity of SMAD3 by binding.
  Evidence (PMID 22538441; Homo sapiens): CSMD1 co-immunoprecipitated with SMAD3, confirming our results that CSMD1 interacts with Smad3 in A375 cells. CSMD1 interacts with Smad3 and induces phosphorylation (p-Smad3). Phosphorylated Smad3 promotes Smad2 phosphorylation and Smad2/3/4 complex formation.
6. KAT2A (Histone acetyltransferase KAT2A) up-regulates SMAD3 by binding; acting in P300/PCAF.
  Evidence (PMID 15009097; Homo sapiens, breast cancer cell): Gcn5 functions like pcaf, in that it binds to tgf-beta-specific r-smads, and enhances transcriptional activity induced by tgf-beta. In addition, gcn5, but not pcaf, interacts with r-smads for bone morphogenetic protein (bmp) signalling pathways, and enhances bmp-induced transcriptional activity, suggesting that gcn5 and pcaf have distinct physiological functions in vivo.
7. KAT2B (Histone acetyltransferase KAT2B) up-regulates SMAD3 by binding.
  Evidence (PMID 11058129; Homo sapiens): P/caf was found to interact directly with smad3 in vitro. Moreover, smad2 and smad3 interacted with p/caf upon tgf-beta type i receptor activation in cultured mammalian cells. these results demonstrate the co-activator function of p/caf for smad2 and smad3.
8. N (Nucleoprotein, Severe acute respiratory syndrome-related coronavirus) up-regulates the activity of SMAD3 by binding.
  Evidence (PMID 18055455; Homo sapiens): In this study, we demonstrate that SARS-associated coronavirus (SARS-CoV) nucleocapsid (N) protein potentiates transforming growth factor-beta (TGF-beta)-induced expression of plasminogen activator inhibitor-1 but attenuates Smad3/Smad4-mediated apoptosis of human peripheral lung epithelial HPL1 cells. The promoting effect of N protein on the transcriptional responses of TGF-beta is Smad3-specific. N protein associates with Smad3 and promotes Smad3-p300 complex formation while it interferes with the complex formation between Smad3 and Smad4. These findings provide evidence of a novel mechanism whereby N protein modulates TGF-beta signaling to block apoptosis of SARS-CoV-infected host cells and meanwhile promote tissue fibrosis.
9. NUP214 (Nuclear pore complex protein Nup214) up-regulates SMAD3 by binding; target in SMAD3/SMAD4.
  Evidence (PMID 12917407; Homo sapiens): We demonstrate that smad3 and smad4 are capable of interaction with the nucleoporin can/nup214, and this interaction is required for nuclear import.
10. P300/PCAF (complex: EP300, CREBBP, KAT2B) up-regulates SMAD3 by binding.
  Evidence (PMID 15009097; Homo sapiens, breast cancer cell): Gcn5 functions like pcaf, in that it binds to tgf-beta-specific r-smads, and enhances transcriptional activity induced by tgf-beta. In addition, gcn5, but not pcaf, interacts with r-smads for bone morphogenetic protein (bmp) signalling pathways, and enhances bmp-induced transcriptional activity, suggesting that gcn5 and pcaf have distinct physiological functions in vivo.
11. PIAS3 (E3 SUMO-protein ligase PIAS3) up-regulates SMAD3 by binding; target in SMAD3/SMAD4.
  Evidence (PMID 14691252; Homo sapiens): Taken together, our studies indicate that on tgf-beta treatment, pias3 can form a complex with smads and p300/cbp and activate smad transcriptional activity.
12. PIAS3 (E3 SUMO-protein ligase PIAS3) up-regulates the activity of SMAD3 by binding.
  Evidence (PMID 14691252; Homo sapiens): We have further shown that PIAS3, Smad3, and p300 can form a ternary complex, which is significantly increased by TGF-_ treatment. Taken together, these results suggest that PIAS3 stimulates Smad transcriptional activity through formation of a complex with Smad proteins and p300/CBP.
13. PML (Protein PML) up-regulates the activity of SMAD3 by binding.
  Evidence (PMID 15356634; Homo sapiens): Cytoplasmic pml physically interacts with smad2/3 and sara (smad anchor for receptor activation) and is required for association of smad2/3 with sara and for the accumulation of sara and tgf-beta receptor in the early endosome.
14. PML (Protein PML) up-regulates SMAD3 by binding.
  Evidence (PMID 15356634; Homo sapiens): Cytoplasmic pml physically interacts with smad2/3 and sara (smad anchor for receptor activation) and is required for association of smad2/3 with sara and for the accumulation of sara and tgf-beta receptor in the early endosome.
15. SMAD3 (SMAD family member 3) up-regulates the activity of SMAD3 by binding.
  Evidence (PMID 9670020; Chlorocebus aethiops): Smad2 and Smad3 form homo-oligomers upon phosphorylation by the constitutively active TGF-beta type I receptor, and this oligomerization does not require Smad4
16. TRIM33 (E3 ubiquitin-protein ligase TRIM33) up-regulates SMAD3 by binding.
  Evidence (PMID 16751102; Homo sapiens): The ubiquitious nuclear protein transcriptional intermediary factor 1gamma (tif1gamma) selectively binds receptor-phosphorylated smad2/3 in competition with smad4. Rapid and robust binding of tif1gamma to smad2/3 occurs in hematopoietic, mesenchymal, and epithelial cell types in response to tgfbeta. In human hematopoietic stem/progenitor cells, where tgfbeta inhibits proliferation and stimulates erythroid differentiation, tif1gamma mediates the differentiation response while smad4 mediates the antiproliferative response with smad2/3 participating in both responses.
17. TRIM33 (E3 ubiquitin-protein ligase TRIM33) up-regulates the activity of SMAD3 by binding.
  Evidence (PMID 16751102; Homo sapiens, hematopoietic cell, mesenchymal cell, epithelial cell): The ubiquitious nuclear protein transcriptional intermediary factor 1gamma (tif1gamma) selectively binds receptor-phosphorylated smad2/3 in competition with smad4. Rapid and robust binding of tif1gamma to smad2/3 occurs in hematopoietic, mesenchymal, and epithelial cell types in response to tgfbeta. Tif1gamma mediates the differentiation response while smad4 mediates the antiproliferative response with smad2/3 participating in both responses.
18. WWTR1 (WW domain-containing transcription regulator protein 1) up-regulates the activity of SMAD3 by binding.
  Evidence (PMID 21084559; Homo sapiens): Taz has been shown to interact with smad2 and smad3 through its coiled-coil region, and to be important in maintaining the nuclear localization of smad2 and smad3 as well as the expression of their target genes in response to tgf-b signaling and, thus, in the maintenance of human esc self-renewal.
19. WWTR1 (WW domain-containing transcription regulator protein 1) up-regulates SMAD3 by binding.
  Evidence (PMID 21084559; Homo sapiens): Taz has been shown to interact with smad2 and smad3 through its coiled-coil region, and to be important in maintaining the nuclear localization of smad2 and smad3 as well as the expression of their target genes in response to tgf-b signaling and, thus, in the maintenance of human esc self-renewal.
20. YAP/TAZ (protein family) up-regulates the activity of SMAD3 by binding.
  Evidence (PMID 25287865; Homo sapiens): YAP and TAZ were repeatedly isolated as binding proteins for Smads, key transducer of the TGF- and BMP signaling pathways (2, 207, 208). Cytoplasmic YAP/TAZ participate in Smad2/3 cytoplasmic retention, even overruling the ef- fects of high levels of TGF- ligands
21. ZFYVE9 (Zinc finger FYVE domain-containing protein 9) up-regulates the activity of SMAD3 by binding.
  Evidence (PMID 9865696; Homo sapiens): We now identify SARA (for Smad anchor for receptor activation), a FYVE domain protein that interacts directly with Smad2 and Smad3. SARA functions to recruit Smad2 to the TGFbeta receptor by controlling the subcellular localization of Smad2 and by interacting with the TGFbeta receptor complex.
22. CTDSP1 (Carboxy-terminal domain RNA polymerase II polypeptide A small phosphatase 1) up-regulates the activity of SMAD3 by dephosphorylation at Ser213 (NLSPNPMsPAHNNLD), Ser204 (NHSMDAGsPNLSPNP), Ser208 (DAGSPNLsPNPMSPA).
  Evidence (PMID 17035229; Homo sapiens, HEK-293 cell): SCP1 Dephosphorylates Smad2/3 in the Linkers MAPK-mediated linker phosphorylation appears to have a dual role in Smad2/3 regulation. Mitogens and hyperactive Ras result in extracellular signal-regulated kinase (ERK)-mediated phosphorylation of Smad3 at Ser-204, Ser-208, and Thr-179 and of Smad2 at Ser-245/250/255 and Thr-220. Mutation of these sites increases the ability of Smad3 to activate target genes, suggesting that MAPK phosphorylation of Smad3 is inhibitory (11, 12). However, in contrast, ERK-dependent phosphorylation of Smad2 at Thr-8 enhances its transcriptional activity
23. CTDSP2 (Carboxy-terminal domain RNA polymerase II polypeptide A small phosphatase 2) up-regulates the activity of SMAD3 by dephosphorylation at Ser204 (NHSMDAGsPNLSPNP), Ser208 (DAGSPNLsPNPMSPA), Ser213 (NLSPNPMsPAHNNLD).
  Evidence (PMID 17035229; Homo sapiens, HEK-293 cell): Dephosphorylation of Smad2/3 Linkers by SCP2 and SCP3 MAPK-mediated linker phosphorylation appears to have a dual role in Smad2/3 regulation. Mitogens and hyperactive Ras result in extracellular signal-regulated kinase (ERK)-mediated phosphorylation of Smad3 at Ser-204, Ser-208, and Thr-179 and of Smad2 at Ser-245/250/255 and Thr-220. Mutation of these sites increases the ability of Smad3 to activate target genes, suggesting that MAPK phosphorylation of Smad3 is inhibitory (11, 12). However, in contrast, ERK-dependent phosphorylation of Smad2 at Thr-8 enhances its transcriptional activity
24. CTDSPL (CTD small phosphatase-like protein) up-regulates the activity of SMAD3 by dephosphorylation at Ser213 (NLSPNPMsPAHNNLD), Ser208 (DAGSPNLsPNPMSPA), Ser204 (NHSMDAGsPNLSPNP).
  Evidence (PMID 17035229; Homo sapiens, HEK-293 cell): Dephosphorylation of Smad2/3 Linkers by SCP2 and SCP3 MAPK-mediated linker phosphorylation appears to have a dual role in Smad2/3 regulation. Mitogens and hyperactive Ras result in extracellular signal-regulated kinase (ERK)-mediated phosphorylation of Smad3 at Ser-204, Ser-208, and Thr-179 and of Smad2 at Ser-245/250/255 and Thr-220. Mutation of these sites increases the ability of Smad3 to activate target genes, suggesting that MAPK phosphorylation of Smad3 is inhibitory (11, 12). However, in contrast, ERK-dependent phosphorylation of Smad2 at Thr-8 enhances its transcriptional activity
25. UCHL5 (Ubiquitin carboxyl-terminal hydrolase isozyme L5) up-regulates the activity of SMAD3 by deubiquitination.
  Evidence (PMID 16027725; Homo sapiens): Here, we report a novel interaction between smads and ubiquitin c-terminal hydrolase uch37, a deubiquitinating enzyme that could potentially reverse smurf-mediated ubiquitination. In gst pull down experiments, uch37 bound weakly to smad2 and smad3, and bound very strongly to smad7 in a region that is distinct from the -py- motif in smad7 that interacts with smurf ubiquitin ligases
26. ACVR1B (Activin receptor type-1B) up-regulates the activity of SMAD3 by phosphorylation.
  Evidence (PMID 14517293; Mus musculus): ActRIIB, and then partners with a type I receptor, either activin receptor-like kinase 4 (ALK4 or ActRIB) or ALK5 (T²RI), to induce phosphorylation of Smad2/Smad3 and activate a TGF-²-like signaling pathway
27. ACVR2B (Activin receptor type-2B) up-regulates the activity of SMAD3 by phosphorylation.
  Evidence (PMID 21966641; Mus musculus): It has been suggested that binding of myostatin to the ActRIIB results in the phosphorylation of two serine residues of Smad2 or Smad3 at COOH domains
28. JNK (protein family: MAPK8, MAPK9, MAPK10) up-regulates the activity of SMAD3 by phosphorylation.
  Evidence (PMID 10601313; Homo sapiens, Mv1Lu cell): JNK-mediated phosphorylation of Smad3 outside the -SSXS motif enhances Smad3 nuclear translocation and potentiates transcriptional activation independent of Smad3 phosphorylation by T_RI.
29. MAPK14 (Mitogen-activated protein kinase 14) up-regulates the activity of SMAD3 by phosphorylation at Ser204 (NHSMDAGsPNLSPNP), Ser208 (DAGSPNLsPNPMSPA).
  Evidence (PMID 14512875; Rattus norvegicus): P38 mapk mediates fibrogenic signal through smad3 phosphorylation in rat myofibroblasts. the phosphorylation promoted hetero-complex formation and nuclear translocation of smad3 and smad4.
  Evidence (PMID 15520018; Homo sapiens, MCF-10A cell): Smad3 was phosphorylated at both Ser203 and Ser207 in untreated MCF10CA1h cells and the p38 and ROCK inhibitors each down-regulated phosphorylation at these sites. we demonstrate that phosphorylation at Ser203 and Ser207 residues is required for the full transactivation potential of Smad3, and that these residues are targets of the p38 and Rho/ROCK pathways.
30. SRC (Proto-oncogene tyrosine-protein kinase Src) up-regulates the activity of SMAD3 by phosphorylation.
  Evidence (PMID 28943431; Homo sapiens): Although the role of ERK in mediating phosphorylation of Smad2/3 remains to be investigated, our data indicate that early Smad3 phosphorylation is independent of transient EGFR transactivation and ERK1/2 activation initiated by HB-EGF release, whereas Src mediated chronic EGFR transactivation and ERK1/2 activation involve late Smad3 activation induced by TGF-beta1. Inhibition of Src not only decreases Smad3 phosphorylation but also decreases phosphorylation dependent nuclear translocation of Smad2/3, suggesting that Src kinase could modulate Smad3 activity.
31. TGFBR1 (TGF-beta receptor type-1) up-regulates the activity of SMAD3 by phosphorylation at Ser423 (SPSIRCSsVS), Ser425 (SIRCSSVs).
  Evidence (PMID 19458083; Mus musculus, Mv1Lu cell, C2C12 cell): A major event leading to smad3 activation is the tgf-beta-induced, tbetari-mediated phosphorylation at two c-terminal serine residues, ser-423 and ser-425, which triggers dissociation of smad3 from its receptors to form a complex with smad4 and accumulate in the nucleus
  Evidence (PMID 19458083; Mus musculus, Mv1Lu cell, C2C12 cell): A major event leading to Smad3 activation is the TGF-beta-induced, TbetaRI-mediated phosphorylation at two C-terminal serine residues, Ser-423 and Ser-425, which triggers dissociation of Smad3 from its receptors to form a complex with Smad4 and accumulate in the nucleus
  Evidence (PMID 19701891; Homo sapiens): The binding of TGF‐β1 to its receptor complex activates the intracellular kinase domain of TGF‐βRII, which leads to the phosphorylation and activation of Smad2, Smad3 and Smad4 as well as non‐Smad proteins (Smad‐independent pathway)
32. KPNB1 (Importin subunit beta-1) up-regulates SMAD3 by relocalization.
  Evidence (PMID 10846168; Homo sapiens): Here we show that the isolated smad 3 mh1 domain displays significant specific binding to importin beta. we propose that activation of all of the pathway-specific smad proteins (smads 1, 2, 3, 5, 8, and 9) exposes the conserved nls motif, which then binds directly to importin beta and triggers nuclear translocation.
33. ZFYVE9 (Zinc finger FYVE domain-containing protein 9) up-regulates the activity of SMAD3 by relocalization.
  Evidence (PMID 20515759; Homo sapiens): Smad anchor for receptor activation (SARA) is known as Smad cofactor that interacts directly with Smad2/3 and functions to recruit Smad2/3 to the TGF-beta receptor.
  Evidence (PMID 9865696; Homo sapiens): We now identify SARA (for Smad anchor for receptor activation), a FYVE domain protein that interacts directly with Smad2 and Smad3. SARA functions to recruit Smad2 to the TGFbeta receptor by controlling the subcellular localization of Smad2 and by interacting with the TGFbeta receptor complex.
34. WWTR1 (WW domain-containing transcription regulator protein 1) increases the expression of SMAD3 by transcriptional regulation (indirect).
  Evidence (PMID 22470139; Homo sapiens): Efficient knockdown of WWTR1, demonstrated by quantitative real-time PCR, led to upregulation of ASNS and downregulation of SMAD3, LTBR, BAX and BAK1 in WWTR1 knockdown cells, suggesting that these genes may be involved in the repression of cell proliferation.
35. FBXW11 (F-box/WD repeat-containing protein 11) up-regulates SMAD3 by ubiquitination.
  Evidence (PMID 11359933; Homo sapiens): Here, we show that smad3 activated by tgf-beta is degraded by the ubiquitin-proteasome pathway. Smad3 interacts with a ring finger protein, roc1, through its c-terminal mh2 domain in a ligand-dependent manner. An e3 ubiquitin ligase complex roc1-scf(fbw1a) consisting of roc1, skp1, cullin1, and fbw1a (also termed betatrcp1) induces ubiquitination of smad3.
36. AKT (protein family: AKT1, AKT2, AKT3) down-regulates SMAD3 by binding.
  Evidence (PMID 15048128; Homo sapiens): Pkb inhibits smad3 by preventing its phosphorylation, binding to smad4 and nuclear translocation. [...] Regulation of smad3 by pkb occurs through a kinase-activity-independent mechanism, resulting in a decrease in smad3-mediated transcription and protection of cells against tgf-beta-induced apoptosis.
37. AKT1 (RAC-alpha serine/threonine-protein kinase) down-regulates SMAD3 by binding.
  Evidence (PMID 15048128; Homo sapiens): Pkb inhibits smad3 by preventing its phosphorylation, binding to smad4 and nuclear translocation. [...] Regulation of smad3 by pkb occurs through a kinase-activity-independent mechanism, resulting in a decrease in smad3-mediated transcription and protection of cells against tgf-beta-induced apoptosis.
38. BCAR1 (Breast cancer anti-estrogen resistance protein 1) down-regulates SMAD3 by binding.
  Evidence (PMID 18321991; Homo sapiens): In this study, we show that, after tyrosine phosphorylation of p130cas mediated by integrin signaling, the phosphorylated p130cas is able to interact with phosphorylated smad3 and in turn prevent transcriptional activation by smad3
39. EID2 (EP300-interacting inhibitor of differentiation 2) down-regulates SMAD3 by binding.
  Evidence (PMID 14612439; Homo sapiens): In this study, we examined the effect of eid-2 on smad-mediated tgf- signaling. Here, we show that eid-2 inhibits tgf- /smad transcriptional responses. Eid-2 interacts constitutively with smad proteins, and most strongly with smad3.
40. GREB1 (Protein GREB1) down-regulates the activity of SMAD3 by binding.
  Evidence (PMID 31462641; Homo sapiens, Hep-G2 cell): GREB1 is localized to the nucleus where it binds Smad2/3 in a competitive manner with p300 and inhibits TGFβ signaling, thereby promoting HepG2 HB cell proliferation. Binding of GREB1 to Smad2/3 inhibits transcription
41. JUN (Transcription factor Jun) down-regulates the activity of SMAD3 by binding.
  Evidence (PMID 10871633; Homo sapiens): These results indicate that interaction between Smad3 and c-Jun may repress Smad3 transcriptional activity.
42. MECOM (Histone-lysine N-methyltransferase MECOM) down-regulates SMAD3 by binding.
  Evidence (PMID 9665135; Homo sapiens): Evi-1 interacts with smad3, an intracellular mediator of tgf-beta signalling, thereby suppressing the transcriptional activity of smad3.
43. MYC (Myc proto-oncogene protein) down-regulates the activity of SMAD3 by binding.
  Evidence (PMID 11804592; Homo sapiens): Through its direct interaction with smads, c-myc binds to the sp1-smad complex on the promoter of the p15(ink4b) gene, thereby inhibiting the tgf-beta-induced transcriptional activity of sp1 and smad/sp1-dependent transcription of the p15(ink4b) gene. These results suggest that oncogenic c-myc promotes cell growth and cancer development partly by inhibiting the growth inhibitory functions of smads.
44. PIAS4 (E3 SUMO-protein ligase PIAS4) down-regulates SMAD3 by binding; target in SMAD3/SMAD4.
  Evidence (PMID 12904571; Homo sapiens): Piasy binds most strongly with smad3 and also associates with other receptor-regulated smads and smad4. smad3, smad4, and piasy can form a ternary complex. Piasy does not inhibit smad complex binding to dna, but it represses smad transcriptional activity.
45. SKI (Ski oncogene) down-regulates the activity of SMAD3 by binding.
  Evidence (PMID 10575014; Homo sapiens): Smad2/3 interacts with c-ski through its c-terminal mh2 domain in a tgf-beta-dependent mannerc-ski is incorporated in the smad dna binding complex, interferes with the interaction of smad3 with a transcriptional co-activator, p300, and in turn recruits hdac. c-ski is thus a transcriptional co-repressor that links smads to hdac in tgf-beta signaling.
  Evidence (PMID 12793438; Homo sapiens, melanoma cell): The ski and snon protein family associate with and repress the activity of smad2, smad3, and smad4, three members of the tgf-fl signaling pathway
46. SMAD6 (SMAD family member 6) down-regulates the activity of SMAD3 by binding.
  Evidence (PMID 9892110; Homo sapiens): Smad6 and smad7, can prevent tgfb signaling by interacting either with the receptor or with smad2 and smad3
47. SMAD7 (SMAD family member 7) down-regulates the activity of SMAD3 by binding.
  Evidence (PMID 9892110; Homo sapiens): Smad6 and smad7, can prevent tgfb signaling by interacting either with the receptor or with smad2 and smad3.
48. TUBB (Tubulin beta chain) down-regulates SMAD3 by binding.
  Evidence (PMID 17429065; Homo sapiens): Smad2/3 also binds to _-tubulin, which provides a negative regulatory mechanism controlling tgf-_ activity. the results showed that the mh2 domain of smad2 binds to _-tubulin with almost the same efficiency as the full-length (wild-type) smad2. Similar results were obtained for the smad3 binding to _-tubulin.
49. TUBB (Tubulin beta chain) down-regulates the activity of SMAD3 by binding.
  Evidence (PMID 17429065; Homo sapiens): Smad2/3 also binds to _-tubulin, which provides a negative regulatory mechanism controlling tgf-_ activity. the results showed that the mh2 domain of smad2 binds to _-tubulin with almost the same efficiency as the full-length (wild-type) smad2. Similar results were obtained for the smad3 binding to _-tubulin.
50. MTMR4 (Phosphatidylinositol-3,5-bisphosphate 3-phosphatase MTMR4) down-regulates SMAD3 by dephosphorylation.
  Evidence (PMID 20061380; Homo sapiens): Here we demonstrate that myotubularin-related protein 4
51. PPM1A (Protein phosphatase 1A) down-regulates SMAD3 by dephosphorylation.
  Evidence (PMID 16751101; Homo sapiens): Ppm1a dephosphorylates and promotes nuclear export of tgfbeta-activated smad2/3. in conclusion, ppm1a is a bona fide phosphatase that directly dephosphorylates the critical sxs motif of r-smads.
52. PPM1A (Protein phosphatase 1A) down-regulates the activity of SMAD3 by dephosphorylation.
  Evidence (PMID 16751101; Homo sapiens): Ppm1a dephosphorylates and promotes nuclear export of tgfbeta-activated smad2/3; these results suggest that phospho-smad2 is a direct substrate of mg2+-dependent ppm1a. in conclusion, ppm1a is a bona fide phosphatase that directly dephosphorylates the critical sxs motif of r-smads.
53. PPP2CA (Serine/threonine-protein phosphatase 2A catalytic subunit alpha isoform) down-regulates SMAD3 by dephosphorylation.
  Evidence (PMID 20704570; Homo sapiens): Accordingly, smad3-associated pp2a activity was found under hypoxic conditions. Hypoxia attenuated the nuclear accumulation of tgf-beta-induced smad3 but did not affect smad2. Moreover, the influence of tgf-beta on a set of smad3-activated genes was attenuated by hypoxia, and this was reversed by chemical pp2a inhibition. Our data demonstrate the existence of a smad3-specific phosphatase and identify a novel role for pp2a.
  Evidence (PMID 19951945; Homo sapiens): Accordingly, smad3-associated pp2a activity was found under hypoxic conditions. Hypoxia attenuated the nuclear accumulation of tgf-beta-induced smad3 but did not affect smad2. Moreover, the influence of tgf-beta on a set of smad3-activated genes was attenuated by hypoxia, and this was reversed by chemical pp2a inhibition. Our data demonstrate the existence of a smad3-specific phosphatase and identify a novel role for pp2a.
54. CDK2 (Cyclin-dependent kinase 2) down-regulates the activity of SMAD3 by phosphorylation at Thr179 (PQSNIPEtPPPGYLS), Ser213 (NLSPNPMsPAHNNLD), Thr8 (MSSILPFtPPIVKRL).
  Evidence (PMID 19114991; Homo sapiens): In the nucleus cdk2/4-mediated phosphorylation of smad3 occurs mostly at thr8, thr179, and ser213. Cdk-dependent phosphorylation of smad3 inhibits its transcriptional activity
  Evidence (PMID 15241418; Homo sapiens): We have mapped CDK4 and CDK2 phosphorylation sites to Thr 8, Thr 178 and Ser 212 in Smad3. Mutation of the CDK phosphorylation sites increases Smad3 transcriptional activity
  Evidence (PMID 15241418; Homo sapiens): We have mapped cdk4 and cdk2 phosphorylation sites to thr 8, thr 178 and ser 212 in smad3. taken together, these findings indicate that cdk phosphorylation of smad3 inhibits its transcriptional activity and antiproliferative function
  Evidence (PMID 15241418; Homo sapiens): We have mapped CDK4 and CDK2 phosphorylation sites to Thr 8, Thr 178 and Ser 212 in Smad3. Mutation of the CDK phosphorylation sites increases Smad3 transcriptional activity,
55. CDK2 (Cyclin-dependent kinase 2) down-regulates SMAD3 by phosphorylation at Thr8 (MSSILPFtPPIVKRL), Ser213 (NLSPNPMsPAHNNLD).
  Evidence (PMID 15241418; Homo sapiens): We have mapped cdk4 and cdk2 phosphorylation sites to thr 8, thr 178 and ser 212 in smad3. taken together, these findings indicate that cdk phosphorylation of smad3 inhibits its transcriptional activity and antiproliferative function
  Evidence (PMID 19114991; Homo sapiens): In the nucleus cdk2/4-mediated phosphorylation of smad3 occurs mostly at thr8, thr179, and ser213. Cdk-dependent phosphorylation of smad3 inhibits its transcriptional activity
56. CDK4 (Cyclin-dependent kinase 4) down-regulates the activity of SMAD3 by phosphorylation at Thr8 (MSSILPFtPPIVKRL), Ser213 (NLSPNPMsPAHNNLD), Thr179 (PQSNIPEtPPPGYLS).
  Evidence (PMID 15241418; Homo sapiens): We have mapped CDK4 and CDK2 phosphorylation sites to Thr 8, Thr 178 and Ser 212 in Smad3. Mutation of the CDK phosphorylation sites increases Smad3 transcriptional activity
  Evidence (PMID 19114991; Homo sapiens): In the nucleus cdk2/4-mediated phosphorylation of smad3 occurs mostly at thr8, thr179, and ser213. Cdk-dependent phosphorylation of smad3 inhibits its transcriptional activity
57. CDK4 (Cyclin-dependent kinase 4) down-regulates SMAD3 by phosphorylation at Ser213 (NLSPNPMsPAHNNLD), Thr8 (MSSILPFtPPIVKRL).
  Evidence (PMID 19114991; Homo sapiens): In the nucleus cdk2/4-mediated phosphorylation of smad3 occurs mostly at thr8, thr179, and ser213. Cdk-dependent phosphorylation of smad3 inhibits its transcriptional activity
58. CDK8 (Cyclin-dependent kinase 8) down-regulates SMAD3 by phosphorylation at Ser213 (NLSPNPMsPAHNNLD).
  Evidence (PMID 19914161; Homo sapiens): Similarly, tgf-?-Induced and cdk8/9-mediated phosphorylation of smad3 at threonine 179 (t179) is important for binding of the nedd4l e3 ubiquitin ligase, which accelerates smad3 turnover;cdk8 and cyclint-cdk9 showed a preference for s206 and s214 but also phosphorylated s186 and s195 in the case of smad1;and t179, s208 and s213 in the case of smad3.
  Evidence (PMID 19914168; Homo sapiens): Similarly, tgf-?-Induced and cdk8/9-mediated phosphorylation of smad3 at threonine 179 (t179) is important for binding of the nedd4l e3 ubiquitin ligase, which accelerates smad3 turnover;cdk8 and cyclint-cdk9 showed a preference for s206 and s214 but also phosphorylated s186 and s195 in the case of smad1;and t179, s208 and s213 in the case of smad3.
59. CDK8 (Cyclin-dependent kinase 8) down-regulates the activity of SMAD3 by phosphorylation at Ser208 (DAGSPNLsPNPMSPA), Thr179 (PQSNIPEtPPPGYLS).
  Evidence (PMID 19914161; Homo sapiens): Similarly, tgf-?-Induced and cdk8/9-mediated phosphorylation of smad3 at threonine 179 (t179) is important for binding of the nedd4l e3 ubiquitin ligase, which accelerates smad3 turnover;cdk8 and cyclint-cdk9 showed a preference for s206 and s214 but also phosphorylated s186 and s195 in the case of smad1;and t179, s208 and s213 in the case of smad3.
60. CDK9 (Cyclin-dependent kinase 9) down-regulates SMAD3 by phosphorylation at Ser213 (NLSPNPMsPAHNNLD).
  Evidence (PMID 19914161; Homo sapiens): Similarly, tgf-?-Induced and cdk8/9-mediated phosphorylation of smad3 at threonine 179 (t179) is important for binding of the nedd4l e3 ubiquitin ligase, which accelerates smad3 turnover;cdk8 and cyclint-cdk9 showed a preference for s206 and s214 but also phosphorylated s186 and s195 in the case of smad1;and t179, s208 and s213 in the case of smad3.
  Evidence (PMID 19914168; Homo sapiens): Similarly, tgf-?-Induced and cdk8/9-mediated phosphorylation of smad3 at threonine 179 (t179) is important for binding of the nedd4l e3 ubiquitin ligase, which accelerates smad3 turnover;cdk8 and cyclint-cdk9 showed a preference for s206 and s214 but also phosphorylated s186 and s195 in the case of smad1;and t179, s208 and s213 in the case of smad3.
61. CDK9 (Cyclin-dependent kinase 9) down-regulates the activity of SMAD3 by phosphorylation at Ser208 (DAGSPNLsPNPMSPA), Thr179 (PQSNIPEtPPPGYLS).
  Evidence (PMID 19914161; Homo sapiens): Similarly, tgf-?-Induced and cdk8/9-mediated phosphorylation of smad3 at threonine 179 (t179) is important for binding of the nedd4l e3 ubiquitin ligase, which accelerates smad3 turnover;cdk8 and cyclint-cdk9 showed a preference for s206 and s214 but also phosphorylated s186 and s195 in the case of smad1;and t179, s208 and s213 in the case of smad3.
62. CKM complex (complex: CCNC, CDK8, MED13L, MED12, MED13) down-regulates the activity of SMAD3 by phosphorylation at Ser208 (DAGSPNLsPNPMSPA).
  Evidence (PMID 19914161; Homo sapiens): Similarly, tgf-?-Induced and cdk8/9-mediated phosphorylation of smad3 at threonine 179 (t179) is important for binding of the nedd4l e3 ubiquitin ligase, which accelerates smad3 turnover;cdk8 and cyclint-cdk9 showed a preference for s206 and s214 but also phosphorylated s186 and s195 in the case of smad1;and t179, s208 and s213 in the case of smad3.
63. CKM complex (complex: CCNC, CDK8, MED13L, MED12, MED13) destabilizes SMAD3 by phosphorylation at Ser213 (NLSPNPMsPAHNNLD), Thr179 (PQSNIPEtPPPGYLS).
  Evidence (PMID 19914161; Homo sapiens): Similarly, tgf-?-Induced and cdk8/9-mediated phosphorylation of smad3 at threonine 179 (t179) is important for binding of the nedd4l e3 ubiquitin ligase, which accelerates smad3 turnover;cdk8 and cyclint-cdk9 showed a preference for s206 and s214 but also phosphorylated s186 and s195 in the case of smad1;and t179, s208 and s213 in the case of smad3.
  Evidence (PMID 19914168; Homo sapiens): Similarly, tgf-?-Induced and cdk8/9-mediated phosphorylation of smad3 at threonine 179 (t179) is important for binding of the nedd4l e3 ubiquitin ligase, which accelerates smad3 turnover;cdk8 and cyclint-cdk9 showed a preference for s206 and s214 but also phosphorylated s186 and s195 in the case of smad1;and t179, s208 and s213 in the case of smad3.
64. CSNK1G2 (Casein kinase I isoform gamma-2) down-regulates SMAD3 by phosphorylation at Ser418 (LTQMGSPsIRCSSVS).
  Evidence (PMID 18794808; Homo sapiens): Cki?2 Directly phosphorylates smad3 at ser418, leading to the increased ubiquitination and proteasomal degradation of activated smad3 following tgf-? Treatment.
65. ERK1/2 (protein family: MAPK3, MAPK1) down-regulates SMAD3 by phosphorylation.
  Evidence (PMID 10197981; Homo sapiens, lung, breast; inferred from 70% family members): These results suggest that oncogenic ras, acting through mek1 and erk kinases, induces the phosphorylation of smad2 and smad3.
66. GSK3B (Glycogen synthase kinase-3 beta) destabilizes SMAD3 by phosphorylation at Thr66 (NVNTKCItIPRSLDG).
  Evidence (PMID 18172167; Homo sapiens): Mechanistically, axin facilitates gsk3-beta-mediated phosphorylation of smad3 at thr66, which triggers smad3 ubiquitination and degradation.
67. Gbeta (protein family: GNB5, GNB3, GNB1, GNB2, GNB4) down-regulates SMAD3 by phosphorylation.
  Evidence (PMID 10197981; Homo sapiens, lung, breast; inferred from 70% family members): These results suggest that oncogenic ras, acting through mek1 and erk kinases, induces the phosphorylation of smad2 and smad3.
68. MAPK1 (Mitogen-activated protein kinase 1) down-regulates the activity of SMAD3 by phosphorylation at Thr179 (PQSNIPEtPPPGYLS), Ser208 (DAGSPNLsPNPMSPA), Ser204 (NHSMDAGsPNLSPNP).
  Evidence (PMID 10197981; Homo sapiens): Oncogenically activated ras inhibits the tgfbeta-induced nuclear accumulation of smad2 and smad3 and smad-dependent transcription. Ras acting via erk map kinases causes phosphorylation of smad2 and smad3 at specific sites in the region linking the dna-binding domain and the transcriptional activation domain.
  Evidence (PMID 19914161; Homo sapiens): Phosphorylation of the linker region of smads mediated by erk2, gsk3?, And cdk2/4 negatively regulates smad activity by preventing their relocation to the nucleus, by inhibiting their interactions with coactivators, or by accelerating their degradation;in contrast, erk2 phosphorylated all four smad1 residues almost evenly, while showing a preference for s204 over s208 and s213 in smad3
  Evidence (PMID 19914161; Homo sapiens): Phosphorylation of the linker region of Smads mediated by ERK2, GSK3β, and CDK2/4 negatively regulates Smad activity
69. MAPK1 (Mitogen-activated protein kinase 1) down-regulates SMAD3 by phosphorylation at Ser213 (NLSPNPMsPAHNNLD).
  Evidence (PMID 10197981; Homo sapiens, lung, breast): Oncogenically activated ras inhibits the tgfbeta-induced nuclear accumulation of smad2 and smad3 and smad-dependent transcription. Ras acting via erk map kinases causes phosphorylation of smad2 and smad3 at specific sites in the region linking the dna-binding domain and the transcriptional activation domain.
  Evidence (PMID 10197981; Homo sapiens): These results suggest that oncogenic ras, acting through mek1 and erk kinases, induces the phosphorylation of smad2 and smad3
  Evidence (PMID 19914161; Homo sapiens): Phosphorylation of the linker region of smads mediated by erk2, gsk3?, And cdk2/4 negatively regulates smad activity by preventing their relocation to the nucleus, by inhibiting their interactions with coactivators, or by accelerating their degradation;in contrast, erk2 phosphorylated all four smad1 residues almost evenly, while showing a preference for s204 over s208 and s213 in smad3
  Evidence (PMID 19914168; Homo sapiens): Phosphorylation of the linker region of smads mediated by erk2, gsk3?, And cdk2/4 negatively regulates smad activity by preventing their relocation to the nucleus, by inhibiting their interactions with coactivators, or by accelerating their degradation;in contrast, erk2 phosphorylated all four smad1 residues almost evenly, while showing a preference for s204 over s208 and s213 in smad3
70. MAPK3 (Mitogen-activated protein kinase 3) down-regulates SMAD3 by phosphorylation.
  Evidence (PMID 10197981; Homo sapiens, lung, breast): These results suggest that oncogenic ras, acting through mek1 and erk kinases, induces the phosphorylation of smad2 and smad3.
71. SCF-betaTRCP (complex: SKP1, CUL1, BTRC) destabilizes SMAD3 by polyubiquitination.
  Evidence (PMID 11359933; Chlorocebus aethiops, COS-7 cell): Smad3 interacts with a RING finger protein, ROC1, through its C-terminal MH2 domain in a ligand-dependent manner. An E3 ubiquitin ligase complex ROC1-SCF(Fbw1a) consisting of ROC1, Skp1, Cullin1, and Fbw1a (also termed betaTrCP1) induces ubiquitination of Smad3.
72. RANBP3 (Ran-binding protein 3) down-regulates the activity of SMAD3 by relocalization.
  Evidence (PMID 19289081; Homo sapiens): RanBP3 directly recognizes dephosphorylated Smad2/3, which results from the activity of nuclear Smad phosphatases, and mediates nuclear export of Smad2/3 in a Ran-dependent manner.
  Evidence (PMID 20704570; Homo sapiens): Importantly, PPM1A facilitates the interaction of dephosphorylated Smad2/3 with RanBP3, a nuclear export factor [75]. As a result, PPM1A-mediated dephosphorylation of Smad2/3 promotes nuclear export of Smad2/3 and shuts off TGF-_-induced anti-proliferative and transcriptional responses
73. RANBP3 (Ran-binding protein 3) down-regulates SMAD3 by relocalization.
  Evidence (PMID 19289081; Homo sapiens): Ranbp3 directly recognizes dephosphorylated smad2/3, which results from the activity of nuclear smad phosphatases, and mediates nuclear export of smad2/3 in a ran-dependent manner
74. SMAD7 (SMAD family member 7) down-regulates the quantity of SMAD3 by transcriptional regulation.
  Evidence (PMID 30017632; Homo sapiens): The downstream molecules including mad2, smad3, smad4 and smad7 are involved in TGF-β1-induced EMT,while Smad7 blocks the smad3 expression
75. BTRC (F-box/WD repeat-containing protein 1A) down-regulates SMAD3 by ubiquitination.
  Evidence (PMID 11359933; Homo sapiens): An e3 ubiquitin ligase complex roc1-scffbw1a consisting of roc1, skp1, cullin1, and fbw1a (also termed trcp1) induces ubiquitination of smad3.
76. NEDD4L (E3 ubiquitin-protein ligase NEDD4-like) down-regulates SMAD3 by ubiquitination.
  Evidence (PMID 19917253; Homo sapiens): Through its ww domain, nedd4l specifically recognizes a tgf-beta-induced phosphothr-protyr motif in the linker region, resulting in smad2/3 polyubiquitination and degradation
77. NEDD4L (E3 ubiquitin-protein ligase NEDD4-like) down-regulates the activity of SMAD3 by ubiquitination.
  Evidence (PMID 19917253; Homo sapiens): Through its ww domain, nedd4l specifically recognizes a tgf-beta-induced phosphothr-protyr motif in the linker region, resulting in smad2/3 polyubiquitination and degradation
78. PJA1 (E3 ubiquitin-protein ligase Praja-1) down-regulates the activity of SMAD3 by ubiquitination.
  Evidence (PMID 32127355; Homo sapiens): In summary, these results indicated that PJA1 promotes the ubiquitination of phosphorylated SMAD3, resulting in reduced activity of a TGF-β/SMAD3/β2SP-dependent tumor-suppressing pathway in HCC cells ( xref ).
79. RNF111 (E3 ubiquitin-protein ligase Arkadia) down-regulates SMAD3 by ubiquitination.
  Evidence (PMID 17341133; Mus musculus, C2C12 cell, myoblast): Arkadia represses the expression of myoblast differentiation markers through degradation of ski and the ski-bound smad complex in c2c12 myoblastsarkadia bound smad2/3 via ski to induce the ubiquitination of smad2/3. These results suggest that arkadia targets ski-bound, inactive phospho-smad2/3 to regulate positively myostatin/tgf-beta signaling.
80. RNF111 (E3 ubiquitin-protein ligase Arkadia) down-regulates the activity of SMAD3 by ubiquitination.
  Evidence (PMID 17341133; Mus musculus): Arkadia represses the expression of myoblast differentiation markers through degradation of ski and the ski-bound smad complex in c2c12 myoblasts. Arkadia bound smad2/3 via ski to induce the ubiquitination of smad2/3. These results suggest that arkadia targets ski-bound, inactive phospho-smad2/3 to regulate positively myostatin/tgf-beta signaling.
81. STUB1 (E3 ubiquitin-protein ligase CHIP) destabilizes SMAD3 by ubiquitination.
  Evidence (PMID 24613385; Homo sapiens): These results suggest that Smad3 could be easily ubiquitinated and degraded by CHIP when Hsp90 activity was inhibited.To demonstrate the role of Hsp70 and Hsp90 on the regulation of Smad3 by CHIP, we over-expressed Hsp70 and Hsp90 in mammalian cells.
82. CDK2 (Cyclin-dependent kinase 2) acts, with unknown effect, on SMAD3 by phosphorylation at Ser204 (NHSMDAGsPNLSPNP), Ser208 (DAGSPNLsPNPMSPA).
  Evidence (PMID 15241418; in vitro): Thus, we have shown that Smad3 is phosphorylated by CDK4 and CDK2. Mutation of its CDK phosphorylation sites increases its transcriptional activity and antiproliferative function.   Thr 8 and the four sites in the linker (Thr 178, Ser 203, Ser 207 and Ser 212). Each of the five sites was phosphorylated by both CDK4 and CDK2 in vitro, and only Thr 8, Thr 178 and Ser 212 were phosphorylated by CDK4 and CDK2 in vivo phosphorylated by both CDK4 and CDK2 in vitro, and only Thr 8, Thr 178 and Ser 212 were phosphorylated by CDK4 and CDK2 in vivo.
  Evidence (PMID 15241418; in vitro): Thus, we have shown that Smad3 is phosphorylated by CDK4 and CDK2. Mutation of its CDK phosphorylation sites increases its transcriptional activity and antiproliferative function. We propose that under physiological conditions, phosphorylation of Smad3 by CDK inhibits its transcriptional activity, contributing to a decreased level of p15 and an increased level of c-Myc, thus facilitating cell cycle progression from G1 to S phase.
83. CDK4 (Cyclin-dependent kinase 4) acts, with unknown effect, on SMAD3 by phosphorylation at Ser204 (NHSMDAGsPNLSPNP), Ser208 (DAGSPNLsPNPMSPA).
  Evidence (PMID 15241418; in vitro): Thus, we have shown that Smad3 is phosphorylated by CDK4 and CDK2. Mutation of its CDK phosphorylation sites increases its transcriptional activity and antiproliferative function.   Thr 8 and the four sites in the linker (Thr 178, Ser 203, Ser 207 and Ser 212). Each of the five sites was phosphorylated by both CDK4 and CDK2 in vitro, and only Thr 8, Thr 178 and Ser 212 were phosphorylated by CDK4 and CDK2 in vivo phosphorylated by both CDK4 and CDK2 in vitro, and only Thr 8, Thr 178 and Ser 212 were phosphorylated by CDK4 and CDK2 in vivo.
84. MAPK1 (Mitogen-activated protein kinase 1) acts, with unknown effect, on SMAD3 by phosphorylation at Ser208 (DAGSPNLsPNPMSPA), Ser204 (NHSMDAGsPNLSPNP); target in SMAD3/SMAD4.
  Evidence (PMID 15241418; Homo sapiens): We found that ser 203 and ser 207 were phosphorylated by map kinase and that thr 178 was phosphorylated mostly by cdk and to a lesser extent by map kinase
  Evidence (PMID 19914168; Homo sapiens): In contrast, ERK2 phosphorylated all four Smad1 residues almost evenly, while showing a preference for S204 over S208 and S213 in Smad3